benzoylthiocholine
Homo sapiens, Comparative Toxicogenomics Database, MeSH C518182

Interactions in context:
- Acetylcholine inhibits the reaction [BCHE protein results in increased hydrolysis of benzoylthiocholine] (PMID 31247192)
- BCHE protein results in increased hydrolysis of benzoylthiocholine (PMID 31247192)
- Benzoylcholine inhibits the reaction [BCHE protein results in increased hydrolysis of benzoylthiocholine] (PMID 31247192)
- butyrylcholine inhibits the reaction [BCHE protein results in increased hydrolysis of benzoylthiocholine] (PMID 31247192)
- phenyl acetate inhibits the reaction [BCHE protein results in increased hydrolysis of benzoylthiocholine] (PMID 31247192)
